6-demethylmitomycin A (cpd35275) in ModelSEED biochemistry

formula C15H15N3O6, charge -2, mass 333.3; SMILES CO[C@@]12[C@H](COC(=N)[O-])C3=C(C(=O)C(C)=C([O-])C3=O)N1C[C@@H]1N[C@@H]12; InChIKey WXARXUKKMUUSGN-WUDYKRTCSA-L

Synonyms: (1aS,8aR,8bS)-8-[(carbamoyloxy)methyl]-6-hydroxy-8a-methoxy-5-methyl-4,7-dioxo-1,1a,2,4,7,8,8a,8b-octahydroazireno[2',3':3,4]pyrrolo[1,2-a]indol-8-id-6-olate

MetaCyc CPD-17520; ChEBI 84955

Formed in:
- S-Adenosyl-homocysteine + mitomycin A => S-Adenosyl-L-methionine + H+ + 6-demethylmitomycin A (rxn43985, EC 2.1.1.316)
- carbamoylated 9beta-mitosane core => 6-demethylmitomycin A (rxn59455)
Consumed in:
- S-Adenosyl-L-methionine + H+ + 6-demethylmitomycin A <=> S-Adenosyl-homocysteine + mitomycin A (rxn52024)